Text mining of the figure suggests these Homo sapiens genes: ACACA, ACACB, FASN, ELOVL2, SCD, CPT1B, AGPAT2, GPAM, DGAT2, PLIN2, CERK, PLIN4, PLIN3, PCYT2, IL1B, NFATC2
Text mining of the figure suggests these Mus musculus genes: Acaca, Acacb, Fasn, Elovl2, fa, Cpt1b, Agpat2, Gpam, Dgat2, Tag, Plin2, Cerk, Plin4, Plin3, Pcyt2, Il1b, Nfatc2

Caption: Metabolic pathway of genes considered in the study. FA = fatty acids; TAG = triacylglycerol; CE = Esterified Cholesterol; DAG = Diacylglycerol; ROS = Reactive Oxygen Species.
Paper: Supplementation of Enriched Polyunsaturated Fatty Acids and CLA Cheese on High Fat Diet: Effects on Lipid Metabolism and Fat Profile. Monica Tognocchi, et al. Foods. 2022 Feb;11(3):398. PMC8834222, F1
Pathway figure: Supplementation of Enriched Polyunsaturated Fatty Acids and CLA Cheese on High Fat Diet: Effects on Lipid Metabolism and Fat Profile
